Category: Host-virus interaction
Organism: Homo sapiens
Source: UniProt keyword, keyword

Members (681):
ABCE1, ABI1, ABI2, ACBD3, ACE2, ACKR3, ACOT8, ACY3, AGO2, AGTR1, AHSA1, AKAP8L, ALYREF, AMBP, ANKRD17, ANO6, ANP32A, ANP32B, ANPEP, ANXA2, AP1G2, AP1M1, AP3M1, APLN, APLNR, APOA2, APOBEC3C, APOBEC3F, APOBEC3G, APOE, ASGR1, ASGR2, ATF7, ATF7IP, ATG12, ATG5, ATP6V0C, ATP6V1H, AUP1, AVP, AXL, AZI2, BAK1, BANF1, BAX, BCAP31, BECN1, BICD1, BIN1, BIRC5
BNIP1, BNIP3, BNIP3L, BRD2, BRD4, BSG, BST2, BTRC, BUB1, C1QA, C1QBP, CACNA1C, CADM1, CALCOCO2, CALM1, CAMLG, CANX, CARD8, CARM1, CASP8, CAV1, CBX5, CCDC85B, CCDC86, CCDC92, CCNA2, CCNK, CCNL1, CCNT1, CCNT2, CCR2, CCR3, CCR5, CCR9, CD151, CD200R1, CD209, CD247, CD2AP, CD4, CD46, CD55, CD80, CD81, CD86, CD93, CDC25C, CDHR3, CDK1, CDK12
CDK13, CDK5RAP3, CDK9, CEBPA, CENPA, CENPU, CEP63, CFH, CFI, CFL1, CFLAR, CGAS, CHCHD3, CHCHD6, CHD3, CHD6, CHEK2, CHMP2A, CHMP4B, CIDEB, CLDN1, CLDN6, CLDN9, CLEC1B, CLEC4A, CLEC4G, CLEC4M, CLEC5A, COPB1, COPS6, COPS7A, COPS7B, CPSF4, CR1, CR2, CREB1, CREB3, CREB3L1, CREBBP, CRTC1, CRTC2, CRTC3, CTBP1, CTBP2, CTDNEP1, CTNNB1, CTSL, CUL1, CUL2, CUL4A
CUL5, CUL7, CX3CL1, CX3CR1, CXADR, CXCL12, CXCR4, DAG1, DAXX, DCAF1, DDB1, DDX1, DDX11, DDX24, DDX3X, DEFA1B, DERL1, DERL2, DHX58, DHX9, DICER1, DLG1, DMBT1, DNAJB12, DNAJB14, DOK2, DPP4, DRG1, DTX3L, DYNC1I2, DYNC1LI1, DYNLL1, DYNLT1, DYRK1A, E2F1, E4F1, EED, EEF1A1, EFNB2, EFNB3, EGFR, EIF1AX, EIF2AK2, EIF2AK4, EIF2S2, EIF3A, EIF3D, EIF3M, EIF4A1, EIF4A2
EIF4E, EIF4G1, EIF4H, ELOB, ELOC, EP300, EPAS1, EPHA2, EPS15, ERCC2, ERCC3, EXOC1, F11R, FADD, FAM111A, FBLN1, FBXL2, FBXO3, FBXW11, FBXW7, FCGR2B, FDPS, FKBP8, FLT3, FMR1, FOXK1, FURIN, FYN, G3BP1, G3BP2, GABARAPL1, GADD45GIP1, GAS6, GBF1, GNA11, GNAI1, GNB1, GNG2, GPR108, GPS2, GRB2, GTF2A2, GTF2B, GTF2E1, GTF2H1, GTF2H2, GYPA, H2AX, HAVCR1, HCFC1
HCK, HDAC3, HERC5, HIF1A, HIPK2, HLA-A, HLA-B, HLA-C, HLA-DRA, HLA-E, HMGB1, HMOX1, HNRNPA1, HNRNPA2B1, HNRNPK, HNRNPU, HPX, HSF1, HSP90AA1, HSPA1A, HSPA1B, HSPA5, HSPA8, HSPB1, HSPD1, HTATIP2, HTR2A, ICAM1, IDE, IFI27, IFIH1, IFIT1, IGF1R, IK, IKBKB, IKBKE, IKBKG, IL12A, IL16, IL17RA, IL2RB, IL2RG, IL6ST, IMMT, INO80, IPO5, IPO7, IQGAP1, IRAK1, IRF3
IRF7, ISG15, ITCH, ITGA2, ITGA5, ITGAL, ITGAV, ITGB1, ITGB3, ITGB5, ITGB6, ITSN1, ITSN2, IVNS1ABP, JPT2, KARS1, KAT2A, KAT2B, KAT5, KCTD5, KDM4A, KDR, KEAP1, KHDRBS3, KIAA0319L, KIN, KLC1, KLRC1, KLRD1, KMT2A, KPNA1, KPNA2, KPNA3, KPNA4, KPNA5, KPNA6, KPNB1, KRT18, KRT19, KRT7, KRT8, LAMP1, LAMP3, LCK, LDLR, LDLRAD3, LMBRD1, LRP1, LRP8, LTBR
LY6E, LYN, LYSET, MAGI3, MAP3K5, MAP3K7, MAPK1, MAPK3, MAVS, MCRS1, MDFIC, MDM2, MICA, MICB, MMP1, MOG, MORC3, MOV10, MPDZ, MRC1, MRE11, MSH6, MSN, MXRA8, NBN, NBR1, NCAM1, NCKAP1, NDUFA13, NDUFAF4, NECTIN1, NECTIN2, NECTIN4, NEDD4, NEDD4L, NEURL3, NFE2L2, NFKBIA, NFX1, NLRP1, NLRX1, NMI, NOP53, NOTCH4, NPC1, NPM1, NRP1, NRP2, NUP153, NUP214
NUP62, NUP98, NXF1, OAS1, OGA, OGT, OPTN, PAAF1, PABPC1, PACS1, PACS2, PAIP1, PAK2, PALS1, PCBP2, PCNA, PDCD6IP, PDGFRA, PDIA4, PDZD8, PEX19, PHB1, PHB2, PI4KB, PIAS1, PIK3R1, PIKFYVE, PILRA, PIM1, PKN2, PLA2G4C, PLAAT3, PLCG1, PLSCR1, PML, POLA1, POLR2A, POLR2E, PPIA, PPID, PPP1CA, PPP2R1A, PRKAA1, PRKRA, PRMT6, PSIP1, PSMA3, PSMA4, PSMA7, PSMB1
PSMB10, PSMB2, PSMB3, PSMB4, PSMB5, PSMB6, PSMB7, PSMB8, PSMB9, PSMC3, PSME3, PTPRC, PVR, RAB11FIP4, RAB11FIP5, RAB18, RAB6A, RAB7A, RACK1, RAD23A, RAD50, RAE1, RAET1G, RAET1L, RAN, RB1, RBBP6, RBCK1, RBL1, RBL2, RBM15, RBM15B, RBM38, RBPJ, RBX1, RCOR1, RELA, RFPL3, RHOA, RICTOR, RIGI, RIPK1, RIPK3, RNF170, RNF20, RNF216, RNF40, RNF8, RNGTT, RPS19
RPS6KA1, RPSA, RPTOR, RRAGA, RRP1B, RSAD2, RTN3, RTRAF, RXRA, SAMHD1, SATB1, SCARB1, SCARB2, SDHB, SEL1L, SELPLG, SEPTIN6, SERINC3, SERINC5, SET, SETD2, SF3B2, SGTA, SH3KBP1, SH3RF1, SHC1, SIRT1, SIVA1, SKP1, SKP2, SLAMF1, SLC10A1, SLC1A5, SLC20A1, SLC20A2, SLC25A4, SLC25A5, SLC25A6, SMAD3, SMARCA5, SMARCB1, SMPD1, SMU1, SMURF2, SNAPIN, SND1, SNW1, SNX5, SP1, SP100
SP110, SPEN, SPIRE1, SPOP, SPSB2, SRC, SRCAP, SRPK1, SSRP1, STAT1, STAT2, STAT3, STAU1, STING1, STX17, SUMO1, SUMO2, SUPT16H, SUPT6H, SUV39H1, SYK, SYNCRIP, SYNGR2, TAF1, TAF4, TAF5, TANK, TAP1, TAP2, TAPT1, TAX1BP1, TBC1D20, TBK1, TBKBP1, TBP, TDP2, TENT5C, TFRC, TICAM1, TLN1, TMEM134, TMEM250, TMEM41B, TMPRSS2, TMPRSS4, TMT1A, TNFRSF14, TNFRSF1A, TNFRSF21, TNFRSF4
TNIP2, TNPO1, TNRC6A, TOMM70, TOP1, TP53, TP53BP1, TP73, TRAF3, TRAM1, TRIM21, TRIM22, TRIM23, TRIM25, TRIM28, TRIM5, TRIM6, TRPC4AP, TSC2, TSG101, TSPAN7, TUFM, TYRO3, UBA7, UBE2I, UBE3A, UBN1, UBR4, UBR5, UBXN1, UCKL1, ULBP1, ULBP2, ULBP3, UNG, UPF1, USP11, USP15, USP24, USP7, VAC14, VAPA, VAPB, VDAC1, VIM, VLDLR, VPS29, VPS35, VPS39, VRK1
VRK2, WAPL, WASF2, WDR48, WDR5, WRAP53, WWP1, WWP2, XPO1, XPO5, XRCC5, XRCC6, YIPF4, YTHDF2, YTHDF3, YWHAB, YWHAE, YWHAZ, ZBED1, ZBP1, ZC3H12A, ZC3H7B, ZDHHC20, ZDHHC8, ZDHHC9, ZFP36, ZMYND11, ZNF502, ZNF683, ZYG11B, ZYX